# Uropodium
Organism: Homo sapiens
Source: UniProt location, location

Members (4):
DNM2, PIP5K1C, PSTPIP1, SPN